Enzyme: IL6ST (interleukin 6 cytokine family signal transducer)
Species: Homo sapiens
Database: iPTMnet

Substrates (phosphorylation sites) (1):
- JAK2 (Janus kinase 2): Y1007 (SIGNOR); Y1008 (SIGNOR); PMID 9716487
